Biotin Metabolism (SMP0380151)

Organism: Escherichia coli ED1a
Category: Metabolite Pathway / Metabolic

Genes in the diagram
birA, bioC, fabB, fabG, fabZ, fabI, fabF, bioH, bioF, bioA, bioD, bioB

Compounds and other labels in the diagram
3-Hydroxypimeloyl-[acp] methyl ester ; 3-Ketoglutaryl-[acp] methyl ester ; 3-Ketopimeloyl-[acp] methyl ester; 5'-Deoxyadenosine; 7,8-Diaminononanoate; 8-amino-7-oxononanoic acid; a 3R-hydroxyglutaryl-[acp] methyl ester; Adenosine diphosphate; Adenosine monophosphate; Adenosine triphosphate; a holo-[acyl-carrier protein]; a malonyl-[acp]; a malonyl-[acp] methyl ester; an enoylpimeloyl-[acp] methyl ester; a pimeloyl-[acp]; a pimeloyl-[acp] methyl ester; Apo-[carboxylase]; a sulfurated [sulfur carrier]; Biotin; Biotin-Carboxyl Carrying Protein; Biotinyl-5'-AMP; Carbon dioxide; Dethiobiotin; diphosphate; Enoylglutaryl-[acp] methyl ester ; Fatty acid; Glutaryl-[acp] methyl ester ; Hydrogen Ion; L-Alanine; L-Methionine; Methanol; NADP; NADPH; Phosphate; S-Adenosyl-4-methylthio-2-oxobutanoate; S-Adenosylhomocysteine; S-Adenosylmethionine; Water

Description
Biotin (vitamin H or vitamin B7) is the essential cofactor of biotin-dependent carboxylases, such as pyruvate carboxylase and acetyl-CoA carboxylase. In E. coli and many organisms, pimelate thioester is derived from malonyl-ACP. The pathway starts with a malonyl-[acp] interacting with S-adenosylmethionine through a biotin synthesis protein BioC resulting in an S-adenosylhomocysteine and a malonyl-[acp] methyl ester. The latter compound is then involved in the synthesis of a 3-ketoglutaryl-[acp] methyl ester through a 3-oxoacyl-[acyl-carrier-protein] synthase. The compound 3-ketoglutaryl-[acp] methyl ester is reduced by a NADPH-mediated 3-oxoacyl-[acyl-carrier-protein] reductase resulting in a 3R-hydroxyglutaryl-[acp] methyl ester. It is then dehydrated through a (3R)-hydroxymyristoyl-[acp] dehydratase producing an enoylglutaryl-[acp] methyl ester. enoylglutaryl-[acp] methyl ester is then reduced through an NADPH mediated enoyl-acp-reductase [NADH] resulting in a glutaryl-[acp] methyl ester. Continuing, glutaryl-[acp] methyl ester interacts with a malonyl-[acp] through a 3-oxoacyl-[acp] synthase 2 resulting in a 3-ketopimeloyl [acp] methyl ester then is further reduced through an NADPH 3-oxoacyl [acp] reductase producing a 3-hydroxypimeloyl-[acp] methyl ester and then dehydrated by (3R)-hydroxymyristoyl-[acp] dehydratase to produce an enoylpimeloyl-[acp] methyl ester. The product is then reduced by an NADPH-dependent enoyl-[acp]reductase resulting in a pimeloyl-[acp] methyl ester. Reacting with water through a carboxylesterase, pimeloyl-[acp] methyl ester is converted into a pimeloyl-[acp] and a methanol. The pimeloyl-acp reacts with L-alanine through an 8-amino-7-oxononanoate synthase resulting in 8-amino-7-oxononanoate which in turn reacts with S-adenosylmethionine through a 7,8-diaminonanoate transaminase resulting in an S-adenosyl-4-methylthio-2-oxobutanoate and 7,8-diaminononanoate. The latter compound is then dephosphorylated through a dethiobiotin synthetase resulting in a dethiobiotin. This compound interacts with a sulfurated[sulfur carrier), a hydrogen ion, and an S-adenosylmethionine through a biotin synthase to produce biotin and releasing L-methionine and a 5-deoxyadenosine. Finally, biotin is then metabolized by a bifunctional protein resulting in pyrophosphate and biotinyl-5-AMP which in turn reacts with the same protein (bifunctional protein birA resulting in a biotin carboxyl carrying protein. This product then enters fatty acid biosynthesis.

References
PMID 3899863, PMID 3536662, PMID 8265357, PMID 3058702, PMID 9278503, PMID 16738553, PMID 3076376, PMID 9205837, PMID 14996818, PMID 1556094, PMID 8905232, PMID 3277952, PMID 7592873, PMID 1364817